Nogalamycin biosynthetic gene cluster (DoBISCUIT) (part 1 of 3)

Organism: Streptomyces nogalater; strain ATCC 27451 (=NBRC 13445)

Genes, in cluster order
- Nogl_00010 (Nogl_00010, AF323753 382-2, -): 
- Nogl_00020 (Nogl_00020, AF323753 1470-616, -): 
- Nogl_00030 (Nogl_00030, AF323753 2849-3583, +): 
- Nogl_00040 (Nogl_00040, AF323753 4422-3877, -): 
- Nogl_00050 (Nogl_00050, AF323753 5887-4469, -): 
- Nogl_00060 (Nogl_00060, AF323753 6821-5976, -): 
- Nogl_00070 (Nogl_00070, AF323753 8955-7090, -): 
- snogM (Nogl_00080, AF323753 9291-10127, +): putative demethoxynogalose O-methyltransferase. nogalose; 2.3 modification addition of sugar moiety; EC 2.1.1.-
  note: putative O-methyltransferase
  PMID 11683270: The entire nogalamycin biosynthetic gene cluster of Streptomyces nogalater: characterization of a 20-kb DNA region and generation of hybrid structures. (Mol Genet Genomics. , 2001) PMID 22120896: Identification of late-stage glycosylation steps in the biosynthetic pathway of the anthracycline nogalamycin. (Chembiochem. , 2012) Curator's comment: [PMID: 11683270](2001) S. nogalater genomic DNA fragmentの配列解析と、異種性発現による産物解析。 nogalamycin生合成に関する20ORFsが明らかになった。 snogM: O-methyltransferase snogMを含むplasmid(pSYE63)を異種mutantに導入しても、産物特性に変化はなかった。 抗生物質生合成においてmethylationを担うMitM, AveDに似ている。 配列比較で、snogY, snogL, snogMがnogalose生合成のために必要なO-methylTFかもしれないと明らかになった。どれがどこのメチル化を担うか、またその順番はわかっていない。 --- [PMID: 22120896](2012) aglycone生合成とdeoxysugar形成に必要な29ORFsを含むpSnogaoriを異種ホストS. albusに導入。 ・3',4'-demethoxynogalose-1-hydroxynogalamycinone ・nogalamineがC-C結合ありrhodosamineで置換されたnogalamycin R ・nogalamineがC-C結合なし2-deoxyfucoseで置換されたnogalamycin F がS. albus/pSnogaoriで産生された。 S. albus/pSnogaori + pIJTZOMLTNの主要産物はnogalamycin. sno clusterにあるO-methyltransferase候補のうち、pSnogaoriにはsnogYが含まれるが、snogM and snogLは含まれない。 S. albus/pSnogaoriの産物はどれもnogalose部分のC2'にmethoxy基を含むので、SnogYがC2'でのO-methylationを担う。 SnogM and SnogLが不足しているC3' and C4'でのO-methylationを担うと示唆される。 提唱経路schemeでは、aglyconeに付着されてからメチル化を受けるとされている。 Related Reference ACC Q9X5Q9 PmId Curator's comment: Blast id43% Streptomyces lavendulae_mitM MitM --- [PMID:10099135](1999) Mitomycin C(MC)の生合成クラスターの解析。 配列解析により、47遺伝子で構成されるクラスターであることを同定。 また、そのうちの22の遺伝子についてmutant
- snogL (Nogl_00090, AF323753 10221-11042, +): putative demethoxynogalose O-methyltransferase. nogalose; 2.3 modification addition of sugar moiety; EC 2.1.1.-
  note: putative O-methyltransferase
  PMID 11683270: The entire nogalamycin biosynthetic gene cluster of Streptomyces nogalater: characterization of a 20-kb DNA region and generation of hybrid structures. (Mol Genet Genomics. , 2001) PMID 22120896: Identification of late-stage glycosylation steps in the biosynthetic pathway of the anthracycline nogalamycin. (Chembiochem. , 2012) Curator's comment: [PMID: 11683270](2001) S. nogalater genomic DNA fragmentの配列解析と、異種性発現による産物解析。 nogalamycin生合成に関する20ORFsが明らかになった。 snogL: O-methyltransferase snogLを含むplasmid(pSYE63)を異種mutantに導入しても、産物特性に変化はなかった。 mycinoseの3-O-methylationを担うMycF, TylFに似ている。 配列比較で、snogY, snogL, snogMがnogalose生合成のために必要なO-methylTFかもしれないと明らかになった。どれがどこのメチル化を担うか、またその順番はわかっていない。 --- [PMID: 22120896](2012) aglycone生合成とdeoxysugar形成に必要な29ORFsを含むpSnogaoriを異種ホストS. albusに導入。 ・3',4'-demethoxynogalose-1-hydroxynogalamycinone ・nogalamineがC-C結合ありrhodosamineで置換されたnogalamycin R ・nogalamineがC-C結合なし2-deoxyfucoseで置換されたnogalamycin F がS. albus/pSnogaoriで産生された。 S. albus/pSnogaori + pIJTZOMLTNの主要産物はnogalamycin. sno clusterにあるO-methyltransferase候補のうち、pSnogaoriにはsnogYが含まれるが、snogM and snogLは含まれない。 S. albus/pSnogaoriの産物はどれもnogalose部分のC2'にmethoxy基を含むので、SnogYがC2'でのO-methylationを担う。 SnogM and SnogLが不足しているC3' and C4'でのO-methylationを担うと示唆される。 提唱経路schemeでは、aglyconeに付着されてからメチル化を受けるとされている。 Related Reference ACC Q49492 PmId PMID 8163162: A gene encoding mycinamicin III O-methyltransferase from Micromonospora griseorubida. (Gene. , 1994) PMID 19415708: Functional analysis of MycE and MycF, two O-me
- snoT (Nogl_00100, AF323753 12324-11110, -): putative oxidoreductase. 5.1 general function
  PMID 11683270: The entire nogalamycin biosynthetic gene cluster of Streptomyces nogalater: characterization of a 20-kb DNA region and generation of hybrid structures. (Mol Genet Genomics. , 2001) Curator's comment: 相当するUniProt entryなし。 --- S. nogalater genomic DNA fragmentの配列解析と、異種性発現による産物解析。 nogalamycin生合成に関する20ORFsが明らかになった。 snoT: Unknown snoTを含むplasmid(pSYE63, pSYE63d)を異種mutantに導入しても、産物特性に変化はなかった。 Related Reference ACC P0ABR5 PmId PMID 9603882: Characterization of the hca cluster encoding the dioxygenolytic pathway for initial catabolism of 3-phenylpropionic acid in Escherichia coli K-12. (J Bacteriol. , 1998) PMID 9205837: ( , ) Curator's comment: Blast 300th, id32%, 2e-24 N末部分同士のhit, C末alignment悪い。 E.coli_hcaE(hcaA, hcaA1 etc.) 3-phenylpropionate/cinnamic acid dioxygenase subunit alpha(EC 1.14.12.19) synonym: Digoxigenin subunit alpha --- UniProt function(ref.5=[PMID: 9603882](1998)); multicomponent 3-phenylpropionate dioxygenaseの一部。 3-phenylpropionic acid (PP) → 3-phenylpropionate-dihydrodiol (PP-dihydrodiol) cinnamic acid (CI) → cinnamic acid-dihydrodiol (CI-dihydrodiol) --- [PMID: 9205837](1997) 3-phenylpropionic acid (PP)の初期代謝に関与するdioxygenolytic pathwayをコードする遺伝子群として、 hca clusterを同定している。 hcaA1A2CBDのうち、hcaA1A2CDが3-phenylpropionate dioxygenaseをコードし、hcaBがcis-dihydrodiol dehydrogenaseをコードすることが示唆されている。また、hcaTがpermease, hcaRがregulatorをコードすることが推測されている。 Family/Domain FD IPR017941 Curator's comment: [IPR017941] Rieske [2Fe-2S] iron-sulphur domain (Domain) function; oxidoreducta
- snoN (Nogl_00110, AF323753 12635-12321, -): C-4'' epimerase(fragment). nogalamine; 3.4 other modification
  PMID 11683270: The entire nogalamycin biosynthetic gene cluster of Streptomyces nogalater: characterization of a 20-kb DNA region and generation of hybrid structures. (Mol Genet Genomics. , 2001) PMID 27114534: Divergent non-heme iron enzymes in the nogalamycin biosynthetic pathway. (Proc Natl Acad Sci U S A. , 2016) Curator's comment: [PMID: 11683270](2001) S. nogalater genomic DNA fragmentの配列解析と、異種性発現による産物解析。 nogalamycin生合成に関する20ORFsが明らかになった。 snoN(293aa): Unknown closest homolog SnoK DBに有意な類似性のあるタンパクなし。 snoNを含むplasmid(pSYE63d)を異種mutantに導入しても、産物特性に変化はなかった。 --- [PMID: 27114534](2016) nogalamycinの生合成において、SnoNはC4''炭素でのepimerization stepを触媒する。
- snoN (Nogl_00120, AF187532 13208-12639, -): C-4'' epimerase(fragment). nogalamine; 3.4 other modification
  PMID 11683270: The entire nogalamycin biosynthetic gene cluster of Streptomyces nogalater: characterization of a 20-kb DNA region and generation of hybrid structures. (Mol Genet Genomics. , 2001) PMID 27114534: Divergent non-heme iron enzymes in the nogalamycin biosynthetic pathway. (Proc Natl Acad Sci U S A. , 2016) Curator's comment: [PMID: 11683270](2001) S. nogalater genomic DNA fragmentの配列解析と、異種性発現による産物解析。 nogalamycin生合成に関する20ORFsが明らかになった。 snoN(293aa): Unknown closest homolog SnoK DBに有意な類似性のあるタンパクなし。 snoNを含むplasmid(pSYE63d)を異種mutantに導入しても、産物特性に変化はなかった。 --- [PMID: 27114534](2016) nogalamycinの生合成において、SnoNはC4''炭素でのepimerization stepを触媒する。
- snoaF (Nogl_00130, AF187532 14126-13281, -): putative nogalaviketone C-7 ketoreductase. 3.3 modification reduction
  PMID 11683270: The entire nogalamycin biosynthetic gene cluster of Streptomyces nogalater: characterization of a 20-kb DNA region and generation of hybrid structures. (Mol Genet Genomics. , 2001) Curator's comment: S. nogalater genomic DNA fragmentの配列解析と、異種性発現による産物解析。 nogalamycin生合成に関する20ORFsが明らかになった。 snoaF: C7-ketoreductase aklaviketoneを蓄積するS.galilaeus H036 mutantは、snoaFをpromoter下においたplasmid pSYE57によって異種性に相補される。 SnoaFによるaklaviketone→aklavinoneへの変換は、aglyconへsugar moietyが付着できるようにし、aklavinone glycosidesを蓄積するようになる。 nogalamycin生合成経路での割り当ては、 nogalaviketone → nogalamycinone へのC-7還元が提唱されている。 nogalaviketoneとaklaviketoneの違いはstarter(acetate or propionate)のみ。 Related Reference ACC Q53882 NITE Dauno_00060 PmId PMID 8655529: Cloning, sequencing, and analysis of aklaviketone reductase from Streptomyces sp. strain C5. (J Bacteriol. , 1996) Curator's comment: Blast 9th, id60%, 3e-66 Streptomyces sp. (strain C5)_dauE Aklaviketone reductase recombinant DauE を含んだStreptomyces lividans TK24 の抽出液は、 aklaviketone → aklavinone maggiemycin → epsilon-rhodomycinone(RHO) 7-oxodaunomycinone → daunomycinone へのNADPH-specificな変換を触媒した。 これらの変換はすべてposition 7でのketo基の還元。
- snoO (Nogl_00140, AF187532 14684-14217, -): hypothetical protein. 5.4 hypothetical protein
  PMID 11683270: The entire nogalamycin biosynthetic gene cluster of Streptomyces nogalater: characterization of a 20-kb DNA region and generation of hybrid structures. (Mol Genet Genomics. , 2001) Curator's comment: S. nogalater genomic DNA fragmentの配列解析と、異種性発現による産物解析。 nogalamycin生合成に関する20ORFsが明らかになった。 snoO: Unknown Related Reference ACC Q2PA04 NITE Stref_00110 PmId PMID 16751529: Isolation, characterization, and heterologous expression of the biosynthesis gene cluster for the antitumor anthracycline steffimycin. (Appl Environ Microbiol. , 2006) Curator's comment: Blast 6th, id53%, 4e-31 Streptomyces steffisburgensis_stfX Cyclase [DoBISCUIT]hypothetical protein StfXはpolyketideの4番目の環化をすると考えられていたが、stfX不活化mutantでも4th ring cyclizationされたcompound 1を検出。 よってこの環化は自発的に発生し、StfXはこの過程を促進するとされている。 ACC Q9ZAT9 NITE Adria_00050 PmId PMID 9864344: Doxorubicin overproduction in Streptomyces peucetius: cloning and characterization of the dnrU ketoreductase and dnrV genes and the doxA cytochrome P-450 hydroxylase gene. (J Bacteriol. , 1999) PMID 10631513: A two-plasmid system for the glycosylation of polyketide antibiotics: bioconversion of epsilon-rhodomycinone to rhodomycin D. (Chem Biol. , 1999) Curator's comment: Blast 15th, id50%, 1e-22, N末60aaほど余る Streptomyces peucetius_dpsH(dnmW) Daunorubicin biosynthesis enzyme [DoBISCUIT]hypothetical protein --- [PMID: 9864344](1999) dpsH::aphII mutantは、有意な量のRHOを蓄積したが、daunorubicin (DNR) or doxorubicin (DXR)はしなかった。(TLC and HPLC analysis) このmutantでの相補実験もした
- snoaL2 (Nogl_00150, AF187532 14904-15323, +): C-1 hydroxylase. two-component system C-1 hydroxylate; 3.1 modification hydroxylation
  PMID 16650858: Crystal structures of SnoaL2 and AclR: two putative hydroxylases in the biosynthesis of aromatic polyketide antibiotics. (J Mol Biol. , 2006) PMID 11683270: The entire nogalamycin biosynthetic gene cluster of Streptomyces nogalater: characterization of a 20-kb DNA region and generation of hybrid structures. (Mol Genet Genomics. , 2001) PMID 22633406: SnoaW/SnoaL2: a different two-component monooxygenase. (Chem Biol. , 2012) PMID 22633415: Discovery of a two-component monooxygenase SnoaW/SnoaL2 involved in nogalamycin biosynthesis. (Chem Biol. , 2012) Curator's comment: [PMID: 16650858](2006) abstract SnoaL2 and AclRの構造解析。 gene transfer experimentsから、SnoaL2がpolyketide鎖のC-1 hydroxylationを触媒することが示唆されている。 たぶんこの記述は引用。 ↓元はこれ --- [PMID: 11683270](2001) S. nogalater genomic DNA fragmentの配列解析と、異種性発現による産物解析。 nogalamycin生合成に関する20ORFsが明らかになった。 snoaL2: C1-hydroxylase aklavinoneを蓄積するS.galilaeus mutant H063で、snoaL2を発現すると、1-OH-aklavinoneを形成。 よってSnoaL2はnogalamycin aglycone合成におけるC-1 hydroxylationを担うと考えられる。 このC1-OH基にnogalamineが付着する。 --- [PMID: 22633415](2012) Comment in [PMID: 22633406](2012) snoaL2 または snoaWの不活化による産物解析から、1-OH化にはSnoaW/SnoaL2の両方が必要であることがわかった。 精製されたSnoaW/SnoaL2を使ったvitroでの実験、hydroperoxy intermediateの存在を確認するH2O2の検出から、 1) 非定型SDR酵素 SnoaWがmonoglycosylated anthracycline substrate(3',4'-demethoxy-nogalose-nogalamycinone) → dihydroquinoneへの還元をする 2) 酸素との反応のために基質を活性化し、hydroperoxy intermediateを形成する 3) hydroxylase SnoaL2によってプロトン化して最終産物(3',4'-demethoxy-nogalose-1-hydroxy-nogala
- snogE (Nogl_00160, AF187532 16679-15381, -): glycosyltransferase. C-7 OH group nogalose; 2.3 modification addition of sugar moiety
  PMID 11683270: The entire nogalamycin biosynthetic gene cluster of Streptomyces nogalater: characterization of a 20-kb DNA region and generation of hybrid structures. (Mol Genet Genomics. , 2001) PMID 22120896: Identification of late-stage glycosylation steps in the biosynthetic pathway of the anthracycline nogalamycin. (Chembiochem. , 2012) Curator's comment: [PMID: 11683270](2001) S. nogalater genomic DNA fragmentの配列解析と、異種性発現による産物解析。 nogalamycin生合成に関する20ORFsが明らかになった。 snogE: glycosyltransferase snogEの産物は、aknS、dnmS、oleG2、desVII に似ている。 sno clusterには3つのGTsが同定されている(snogE, D, Z)が配列解析からは基質特定ができなかった。 --- [PMID: 22120896](2012) aglycone生合成とdeoxysugar形成に必要な29ORFsを含むpSnogaoriを異種ホストS. albusに導入。 ・3',4'-demethoxynogalose-1-hydroxynogalamycinone ・nogalamineがC-C結合ありrhodosamineで置換されたnogalamycin R ・nogalamineがC-C結合なし2-deoxyfucoseで置換されたnogalamycin F がS. albus/pSnogaoriで産生された。 pSnogaoriにはGT候補snogZが含まれないが上記産物を得るので、deoxysugarの付着とC-C結合の形成にsnogZは必要ない。 残るGTs(snogEとsnogD)の機能検証のため、各geneをノックアウト。 S. albus/pSno-Delta-gE → nogalamycinone産生 S. albus/pSno-Delta-gD → 3',4'-demethoxynogalose-1-hydroxynogalamycinone産生 よってSnogEはnogalosetransferaseとして同定され、nogalamycinoneのC-7へのO-glycosylationを担う。 Related Reference ACC Q2P9Y9 NITE Stref_00260 PmId PMID 16751529: Isolation, characterization, and heterologous expression of the biosynthesis gene cluster for the antitumor anthracycline steffimycin. (Appl Environ Microbiol. , 2006) PMID 18224649: Glycosylated derivatives of steffimycin: insights into the role of the su
- snoaW (Nogl_00170, AF187532 17550-16723, -): NAD(P)H--quinone oxidoreductase. two-component system C-1 hydroxylate; 3.3 modification reduction
  PMID 11683270: The entire nogalamycin biosynthetic gene cluster of Streptomyces nogalater: characterization of a 20-kb DNA region and generation of hybrid structures. (Mol Genet Genomics. , 2001) PMID 22633406: SnoaW/SnoaL2: a different two-component monooxygenase. (Chem Biol. , 2012) PMID 22633415: Discovery of a two-component monooxygenase SnoaW/SnoaL2 involved in nogalamycin biosynthesis. (Chem Biol. , 2012) Curator's comment: [PMID: 11683270](2001) S. nogalater genomic DNA fragmentの配列解析と、異種性発現による産物解析。 nogalamycin生合成に関する20ORFsが明らかになった。 snoW: Unknown 機能不明タンパクに似ている。 --- [PMID: 22633415](2012) Comment in [PMID: 22633406](2012) snoaL2 または snoaWの不活化による産物解析から、1-OH化にはSnoaW/SnoaL2の両方が必要であることがわかった。 精製されたSnoaW/SnoaL2を使ったvitroでの実験、hydroperoxy intermediateの存在を確認するH2O2の検出から、 1) 非定型SDR酵素 SnoaWがmonoglycosylated anthracycline substrate(3',4'-demethoxy-nogalose-nogalamycinone) → dihydroquinoneへの還元をする 2) 酸素との反応のために基質を活性化し、hydroperoxy intermediateを形成する 3) hydroxylase SnoaL2によってプロトン化して最終産物(3',4'-demethoxy-nogalose-1-hydroxy-nogalamycinone)を得る という新しいtwo-component monooxygenase systemを提唱している。 この反応はO2とNAD(P)Hの存在下で起こる。 SnoaWは基質としてnogalamycinone aglyconeよりmonoglycosylated anthracyclineを好むので、nogalamycin生合成におけるC-1 hydroxylationはある程度後期段階で発生する。
- snogD (Nogl_00180, AF187532 17690-18862, +): glycosyltransferase. C-1 OH group nogalamine; 2.3 modification addition of sugar moiety
  PMID 11683270: The entire nogalamycin biosynthetic gene cluster of Streptomyces nogalater: characterization of a 20-kb DNA region and generation of hybrid structures. (Mol Genet Genomics. , 2001) PMID 22120896: Identification of late-stage glycosylation steps in the biosynthetic pathway of the anthracycline nogalamycin. (Chembiochem. , 2012) PMID 22804797: Crystal structure of the glycosyltransferase SnogD from the biosynthetic pathway of nogalamycin in Streptomyces nogalater. (FEBS J. , 2012) Curator's comment: [PMID: 11683270](2001) S. nogalater genomic DNA fragmentの配列解析と、異種性発現による産物解析。 nogalamycin生合成に関する20ORFsが明らかになった。 snogD: glycosyltransferase snogDの産物は、iroB, UrdGT1b and urdGT1c, OleG1 and OleG2に似ている。 sno clusterには3つのGTsが同定されている(snogE, D, Z)が配列解析からは基質特定ができなかった。 --- [PMID: 22120896](2012) aglycone生合成とdeoxysugar形成に必要な29ORFsを含むpSnogaoriを異種ホストS. albusに導入。 ・3',4'-demethoxynogalose-1-hydroxynogalamycinone ・nogalamineがC-C結合ありrhodosamineで置換されたnogalamycin R ・nogalamineがC-C結合なし2-deoxyfucoseで置換されたnogalamycin F がS. albus/pSnogaoriで産生された。 pSnogaoriにはGT候補snogZが含まれないが上記産物を得るので、deoxysugarの付着とC-C結合の形成にsnogZは必要ない。 残るGTs(snogEとsnogD)の機能検証のため、各geneをノックアウト。 S. albus/pSno-Delta-gE → nogalamycinone産生 S. albus/pSno-Delta-gD → 3',4'-demethoxynogalose-1-hydroxynogalamycinone産生 His-tag付きSnogDを用いて基質特異性を確認。 正反応での実験はうまくいかなかったので、多くのGTsは逆反応もできることを利用。 SnogD + nogalamycin F + UDP or TDP nucleotides → 3',4'-demethoxynogalose-1-hydroxynogalamycinone への酵素依存形成でSnogDの活性を確認している。 UDP or TDP nucleotidesの存在は活性に必須。
- snoK (Nogl_00190, AF187532 19711-18908, -): cyclase. nogalamine C-5'' and C-2; 3.4 other modification
  PMID 11683270: The entire nogalamycin biosynthetic gene cluster of Streptomyces nogalater: characterization of a 20-kb DNA region and generation of hybrid structures. (Mol Genet Genomics. , 2001) PMID 27114534: Divergent non-heme iron enzymes in the nogalamycin biosynthetic pathway. (Proc Natl Acad Sci U S A. , 2016) Curator's comment: [PMID: 11683270](2001) S. nogalater genomic DNA fragmentの配列解析と、異種性発現による産物解析。 nogalamycin生合成に関する20ORFsが明らかになった。 snoK: Unknown closest homolog SnoN DBに有意な類似性のあるタンパクなし。 --- [PMID: 27114534](2016) nogalamycinの生合成において、SnoKはC5''-C2 carbocyclizationを触媒する。